MNXR159553: Mycobactin reductase fadh

Reaction: 2 Iron III chelated mycobactin T + FADH2 = FAD + 2 Fe(2+) + 2 a mycobactin
Not balanced or not checked.

The same reaction in each source database:
- BiGG MCBTFR1 (Mycobactin reductase fadh): Flavin adenine dinucleotide oxidized + 2 Fe2+ mitochondria + 2 H+ + 2 Mycobactin T = Flavin adenine dinucleotide reduced + 2 Iron III  chelated mycobactin T
